# UDP-N-acetyl-D-glucosamine + G00014 <=> UDP + G00015
KEGG reaction R05985

Equation:
UDP-N-acetyl-D-glucosamine + G00014 <=> UDP + G00015

Pathways:
- N-Glycan biosynthesis (map00510)
- Various types of N-glycan biosynthesis (map00513)
- Metabolic pathways (map01100)

Modules:
- N-glycan biosynthesis, complex type (M00075)

Enzymes:
- alpha-1,6-mannosyl-glycoprotein 2-beta-N-acetylglucosaminyltransferase (EC 2.4.1.143)

Orthologs:
- alpha-1,6-mannosyl-glycoprotein beta-1,2-N-acetylglucosaminyltransferase (MGAT2, K00736): human MGAT2; Arabidopsis AT2G05320

Cross-references:
- RHEA: 12944
